enabled by BUD16 Scer
Organism: Saccharomyces cerevisiae S288C
Type: Gene Ontology causal activity model
Gene products: BUD16

Other statements:
- BUD16 (located in peroxisome) [direct assay: PMID 36164978]